PTP4A3
Organism: Homo sapiens
Identifier: O75365
Protein name: Protein tyrosine phosphatase type IVA 3

Regulation collected from pathway and interaction resources:
- SRC (Proto-oncogene tyrosine-protein kinase Src) inhibits PTP4A3 [REACH, RLIMS-P, SIGNOR, Sparser; PMID 23691193, 32456226]
- SNAI1 (Zinc finger protein SNAI1) induces transcription of PTP4A3 [ExTRI, NTNU.Curated; PMID 17545014, 21811102]
- MEF2C (Myocyte-specific enhancer factor 2C) induces transcription of PTP4A3 [ExTRI, NTNU.Curated, Pavlidis2021; PMID 22073279]
- PGR (Progesterone receptor) represses transcription of PTP4A3 [ExTRI, NTNU.Curated; PMID 8397827]
- hsa-miR-495-3p targets the mRNA of PTP4A3 [miRTarBase; PMID 22469786]
- hsa-miR-551a targets the mRNA of PTP4A3 [miRTarBase; PMID 22469786]
- Phosphorylation at Tyr53 by SRC [REACH, RLIMS-P, SIGNOR, Sparser; PMID 23691193, 32456226]
- Binding partners, no direction known: CNNM3 [HINT, SPIKE; PMID 17353931, 28246390, 17145710]; FNTA [HPRD, SPIKE; PMID 10747914, 17145710]; FNTB [HPRD, SPIKE; PMID 10747914, 17145710]; MYO1C [HINT, SPIKE; PMID 17353931, 33961781, 17145710]

Intercellular roles and location: intracellular, plasma membrane